iECW_1372: Translation
Organism: Escherichia coli W
1 reaction and 1 gene.

1. Pseudouridylate synthase (PSUDS)
   2 H+ + Alpha-D-Ribose 5-phosphate + Uracil => H2O + Pseudouridine 5 phosphate C9H11N2O9P  (cytosol)
   Genes: gltI [ECW_m0710]
   MetaNetX MNXR103310